Serum Metabolic Profiling Identifies a Biomarker Panel for Improvement of Prostate Cancer Diagnosis
Serum Metabolic Profiling Identifies a Biomarker Panel for Improvement of Prostate Cancer Diagnosis. Huan Xu, et al. Front Oncol. 2021;11:666320. PMC8138432, F5

Pathways involved in the MET panel. The metabolites involved in the panel are mainly focused on the phosphorylation pathway. PC, Phosphatidylcholine; PE, phosphatidylethanolamine; SM, sphingomyelin; PS, phosphatidylserine; DAG, diacylglycerol.
